A pathway in Rattus norvegicus.

How the pathway is wired (the order is not curated; it follows the arrows of the diagram):
1. ADP -> ATP synthase (Atp5d (Atp5f1d), Atp5g3 (Atp5mc3), Atp5g1 (Atp5mc1), ATP6, Atp5o (Atp5po), Atp5f1 (Atp5pb), Atp5l (Atp5mg), ATP6_RAT, COX3_RAT, Atp5g2 (Atp5mc2), Atp5h (Atp5hl1), Atp6ap1, ATP5E (Atp5f1e), Atp5i (Atp5me), Atp5b (Atp5f1b), Atp5s (Dmac2l), Atp5j (Atp5pf), Atp6ap2, Atp5j2 (Atp5mf), Atp5a1 (Atp5f1a))
2. ATP synthase (Atp5d (Atp5f1d), Atp5g3 (Atp5mc3), Atp5g1 (Atp5mc1), ATP6, Atp5o (Atp5po), Atp5f1 (Atp5pb), Atp5l (Atp5mg), ATP6_RAT, COX3_RAT, Atp5g2 (Atp5mc2), Atp5h (Atp5hl1), Atp6ap1, ATP5E (Atp5f1e), Atp5i (Atp5me), Atp5b (Atp5f1b), Atp5s (Dmac2l), Atp5j (Atp5pf), Atp6ap2, Atp5j2 (Atp5mf), Atp5a1 (Atp5f1a)) -> ATP (also taking part, side not shown in the drawing: Hydrogen)
3. NADH -> Nicotinamide nucleotide transhydrogenase. (Ndufs7, Ndufa4 (Coxfa4), LOC727762, Ndufs5, Ndufb9, Ndufs1, Ndufa3, Ndufb7, Ndufb2, CI-SGDH, LOC679739 (Ndufs6), Ndufc1, Ndufv3, Ndufb8, Ndufa8, Ndufab1, Ndufa5, Ndufb6, Ndufa10l1, NDUFA9, Ndufa7, Ndufc2, Ndufs4, ND4L, NUOMS, Ndufb10, GZMB, Ndufs3, Ndufv2, ND5, ND3, Ndufa2, B15, Ndufs2, Ndufs8, Ndufb5, ND1, Ndufa6, ND6, Ndufa11, Ndufv1, ND4, ND2)
4. Nicotinamide nucleotide transhydrogenase. (Ndufs7, Ndufa4 (Coxfa4), LOC727762, Ndufs5, Ndufb9, Ndufs1, Ndufa3, Ndufb7, Ndufb2, CI-SGDH, LOC679739 (Ndufs6), Ndufc1, Ndufv3, Ndufb8, Ndufa8, Ndufab1, Ndufa5, Ndufb6, Ndufa10l1, NDUFA9, Ndufa7, Ndufc2, Ndufs4, ND4L, NUOMS, Ndufb10, GZMB, Ndufs3, Ndufv2, ND5, ND3, Ndufa2, B15, Ndufs2, Ndufs8, Ndufb5, ND1, Ndufa6, ND6, Ndufa11, Ndufv1, ND4, ND2) -> Hydrogen
5. Nicotinamide nucleotide transhydrogenase. (Ndufs7, Ndufa4 (Coxfa4), LOC727762, Ndufs5, Ndufb9, Ndufs1, Ndufa3, Ndufb7, Ndufb2, CI-SGDH, LOC679739 (Ndufs6), Ndufc1, Ndufv3, Ndufb8, Ndufa8, Ndufab1, Ndufa5, Ndufb6, Ndufa10l1, NDUFA9, Ndufa7, Ndufc2, Ndufs4, ND4L, NUOMS, Ndufb10, GZMB, Ndufs3, Ndufv2, ND5, ND3, Ndufa2, B15, Ndufs2, Ndufs8, Ndufb5, ND1, Ndufa6, ND6, Ndufa11, Ndufv1, ND4, ND2) -> NAD

Members (58): Ndufs7, Atp5f1d, Atp5mc3, Coxfa4, Ndufs5, Ndufb9, Ndufs1, Ndufa3, Atp5mc1, Ndufb7, Ndufb2, ATP6, Ndufs6, Ndufc1, Ndufv3, Ndufb8, Ndufa8, Ndufab1, Ndufa5, Ndufb6, Ndufa10l1, Ndufa9, Atp5po, Ndufa7, Atp5pb, Ndufc2, Atp5mg, COX3, Ndufs4, ND4L, Atp5mc2, Ndufb10, Gzmb, Atp5hl1, Ndufs3, Ndufv2, ND5, ND3, Ndufa2, Ndufs2, Ndufs8, Atp6ap1, Ndufb5, Atp5f1e, Atp5me, Atp5f1b, ND1, Dmac2l, Atp5pf, Atp6ap2, Atp5mf, Ndufa6, ND6, Ndufa11, Atp5f1a, Ndufv1, ND4, ND2

Compounds: NAD, NADH, ADP, ATP, Hydrogen

This is the pathway: Oxidative phosphorylation
Organism: Rattus norvegicus. WikiPathways WP1283.
This pathway was inferred from Homo sapiens pathway WP623(r29958)] with a 75% conversion rate.
Classified as: oxidative phosphorylation pathway

Oxidative phosphorylation is the process in which ATP is formed as a result of the transfer of electrons from NADH or FADH2 to O2 by a series of electron carriers. This process, which takes place in mitochondria, is the major source of ATP in aerobic organisms. Source.

Literature for components:
- ADP: PMID 15869601
- ATP: PMID 15490415
References:
- Tager JM et al. (1966) Chemi-osmotic theory of oxidative phosphorylation. Nature. PMID 4381909
- Rutkowski B et al. (2004) Disturbances of purine nucleotide metabolism in uremia. Semin Nephrol. PMID 15490415
- Porter RK et al. (1995) Mitochondrial proton conductance and H+/O ratio are independent of electron transport rate in isolated hepatocytes. Biochem J. PMID 7654171
- Quinton TM et al. (2005) Lipid rafts are required in Galpha(i) signaling downstream of the P2Y12 receptor during ADP-mediated platelet activation. J Thromb Haemost. PMID 15869601
- Rich PR (2003) The molecular machinery of Keilin's respiratory chain. Biochem Soc Trans. PMID 14641005
- Crane FL (2001) Biochemical functions of coenzyme Q10. J Am Coll Nutr. PMID 11771674
- Mitchell P (1979) Keilin's respiratory chain concept and its chemiosmotic consequences. Science. PMID 388618
- Mathews FS (1985) The structure, function and evolution of cytochromes. Prog Biophys Mol Biol. PMID 3881803
- Schultz BE et al. (2001) Structures and proton-pumping strategies of mitochondrial respiratory enzymes. Annu Rev Biophys Biomol Struct. PMID 11340051
- Mitchell P et al. (1967) Chemiosmotic hypothesis of oxidative phosphorylation. Nature. PMID 4291593
- Dimroth P et al. (2000) Crucial role of the membrane potential for ATP synthesis by F(1)F(o) ATP synthases. J Exp Biol. PMID 10600673